Organism: Homo sapiens
Source: DisGeNet, disease

Members (3):
1. ABCC6, XYLT1, XYLT2

Category: Gronblad-Strandberg Syndrome